Organism: Homo sapiens

Complexes listed under this subunit:
1. [this subunit] x4 [PDB; PDB:5x07]

Subunit: FOXA2